Malignancy-associated hypercalcemia
Malignancy-Associated Hypercalcemia and Kidney Disease: Facts, Controversies, and Management. Swetha R. Kanduri, et al. Kidney Med. 2026 Feb;8(2). PMC12859254, F1

Mechanisms of malignancy-associated hypercalcemia. (A) Humoral hypercalcemia: PTHrP interacts with PTHrP type 1 receptor on bone osteocytes, leading to the activation of RANKL on osteoblast, enhancing RANKL-RANK signaling, and activating mature osteoclasts. PTHrP also acts on renal tubular cells like PTH, leading to hypercalcemia. (B) Osteolytic process: along with the destruction of bone osteoblasts by malignant cells, recent research suggests that interaction of RANKL/RANK, release of interleukin-1β, -6, -8, and -11, transforming growth factor (TGF)-β and tumor necrosis factor-α by malignant cells may lead to excessive osteoclast activation, resulting in enhanced bone resorption. Furthermore, TGF-β release can activate Hedgehog pathway, leading to downstream activation of Gli family proteins, local expression of PTHrP, and bone resorption. Specific malignancies, such as multiple myeloma can release factors like dickkopf-1 (DKK1), a Wnt signaling pathway inhibitor that suppresses osteoblast activity, potentially contributing to hypercalcemia. Ironically, local bone destruction can release factors that further stimulate tumor growth, creating a vicious cycle. PTH, parathyroid hormone; PTHrP, parathyroid hormone-releasing peptide; RANK, receptor activator of nuclear factor kappa-B; RANKL, receptor activator of nuclear factor kappa-B ligand; DKK1, Dickkopf-1; IL, interleukin; TNF, tissue necrosis factor; TGF, transforming growth factor

Candidate Homo sapiens genes, from OCR of the figure and alias matching: PTH, PTHLH, DKK1, TNFSF11, TNFRSF11A, IL6, TNF, TGFB1, TGFB2, TGFB3
